ModelSEED model template for microbial. Each reaction is followed by the functional roles that bring it into a model.

L-Lactaldehyde + Oxidized-Factor-F420 <=> 2-Oxopropanal + Reduced-Factor-F420 (rxn20835; gapfilling)
Pyruvate + Formaldehyde + H+ => CO2 + Acetol (rxn20837; gapfilling)
H+ + 5-phosphomevalonate => H2O + CO2 + Isopentenyl phosphate (rxn20838; gapfilling)
O2 + 2 H+ + FADH2 + 2,4,6-Trichlorophenol <=> H2O + FAD + Cl- + 2,6-Dichlorohydroquinone (rxn20840; gapfilling)
O2 + H+ + FADH2 + 2,6-Dichlorohydroquinone <=> H2O + FAD + Cl- + 6-Chlorohydroxyquinol (rxn20841; gapfilling)
H2O + 5-chlorocarbonyl-4-hydroxy-penta-2,4-dienate <=> 2 H+ + Cl- + Maleylacetate (rxn20842; gapfilling)
Succinyl-CoA + 4-Methyl-3-oxoadipate <=> Succinate + 4-methyl-3-ketoadipyl-CoA (rxn20844; gapfilling)
Acetyl-CoA + (2S)-Methylsuccinyl-CoA <=> CoA + 4-methyl-3-ketoadipyl-CoA (rxn20845; gapfilling)
H+ + Cl- + 4-Carboxymethylenebut-2-en-4-olide <=> (+)-5-chloromuconolactone (rxn20846; gapfilling)
H+ + Cl- + 3-methyl-cis-dienelactone <=> 5-chloro-3-methyl-cis-dienelactone (rxn20847; gapfilling)
NAD + 2,4-dichlorotoluene dihydrodiol => NADH + H+ + 4,6-Dichloro-3-methylcatechol (rxn20851; gapfilling)
NAD + 2,5-dichlorotoluene dihydrodiol => NADH + H+ + 3,6-dichloro-4-methylcatechol (rxn20852; gapfilling)
NAD + 3,4-dichloro-6-methyl-cis-1,2-dihydro-1,2-dihydroxycyclohexa-3,5-diene => NADH + H+ + 3,4-dichloro-6-methylcatechol (rxn20853; gapfilling)
O2 + 3,6-dichloro-4-methylcatechol => 2 H+ + 2,5-dichloro-3-methyl-muconate (rxn20854; gapfilling)
O2 + 3,4-dichloro-6-methylcatechol => 2 H+ + 2,3-dichloro-5-methyl-muconate (rxn20855; gapfilling)
H+ + 2,5-dichloro-3-methyl-muconate <=> 2,5-dichloro-3-methyl-muconolactone (rxn20856; gapfilling)
2,3-dichloro-5-methyl-muconate <=> Cl- + 5-chloro-2-methyl-dienelactone (rxn20857; gapfilling)
H2O + 5-chloro-2-methyl-dienelactone => H+ + 5-chloro-2-methyl-maleylacetate (rxn20858; gapfilling)
2,5-dichloro-3-methyl-muconolactone <=> H+ + Cl- + 2-chloro-3-methyl-dienelactone (rxn20859; gapfilling)
2-Chlorophenol + Donor-H2 <=> H+ + Cl- + Phenol + Acceptor (rxn20864; gapfilling)
H+ + 2-chloro-4-fluoromuconate <=> 2-chloro-4-fluoromuconolactone (rxn20871; gapfilling)
H+ + F- + 4-Carboxymethylenebut-2-en-4-olide <=> 5-Fluoromuconolactone (rxn20872; gapfilling)
NADPH + O2 + H+ + 2-Chlorophenol => H2O + NADP + 3-Chlorocatechol (rxn20873; gapfilling)
NADPH + O2 + H+ + 3-Chlorophenol => H2O + NADP + 3-Chlorocatechol (rxn20874; gapfilling)
NADPH + O2 + H+ + 3-Chlorophenol => H2O + NADP + 4-Chlorocatechol (rxn20875; gapfilling)
O2 + H+ + FADH2 + 2,4,5-Trichlorophenol <=> H2O + FAD + Cl- + 2,5-Dichlorohydroquinone (rxn20878; gapfilling)
O2 + FADH2 + 2,5-DCHQ <=> H2O + FAD + 2 H+ + Cl- + 5-chlorohydroxyquinone (rxn20879; gapfilling)
Alkanes <=> Secondary-Alcohols (rxn20883; gapfilling)
Secondary-Alcohols <=> 2 H+ + LONG-CHAIN-KETONE (rxn20885; gapfilling)
2-hydroxy-5-chloromuconate <=> 2-oxopent-5-chloro-3-enoate (rxn20887; gapfilling)
H+ + 2-oxopent-5-chloro-3-enoate => CO2 + 2-oxo-5-chloro-4-pentenoate (rxn20888; gapfilling)
Malonyl-CoA + Fatty-Acyl-CoA <=> CoA + CO2 + VERY-LONG-CHAIN-FATTY-ACYL-COA (rxn20890; gapfilling)
H2O + 2-oxo-5-chloro-4-pentenoate => 5-chloro-4-hydroxy-2-oxopentanoate (rxn20891; gapfilling)
H+ + (3Z)-2-oxohex-3-enedioate => CO2 + 2-keto-4-pentenoate (rxn20892; gapfilling)
O2 + 3-Chlorocatechol => H+ + 5-chlorocarbonyl-2-hydroxy-penta-2,4-dienate (rxn20893; gapfilling)
H2O + 5-chlorocarbonyl-2-hydroxy-penta-2,4-dienate <=> 2 H+ + Cl- + 2-Hydroxymuconate (rxn20894; gapfilling)
O2 + 3-chlorobenzoate + Donor-H2 <=> Acceptor + 1-carboxy-3-chloro-4,5-dihydroxycyclohexa-2,6-diene (rxn20895; gapfilling)
O2 + 3-chlorobenzoate + Donor-H2 <=> Acceptor + 1-carboxy-3-chloro-3,4-dihydroxycyclohexa-1,5-diene (rxn20896; gapfilling)
NAD + 1-carboxy-3-chloro-4,5-dihydroxycyclohexa-2,6-diene => NADH + H+ + 5-chloro-3,4-dihydroxybenzoate (rxn20897; gapfilling)
O2 + 5-chloro-3,4-dihydroxybenzoate => H+ + 6-chloro-2-hydroxy-4-carboxymuconate-6-semialdehyde (rxn20899; gapfilling)
6-chloro-2-hydroxy-4-carboxymuconate-6-semialdehyde <=> H+ + Cl- + 2-Pyrone-4,6-dicarboxylate (rxn20900; gapfilling)
3,4-dichlorobenzoate-cis-4,5-diol <=> H+ + Cl- + 5-chloro-3,4-dihydroxybenzoate (rxn20902; gapfilling)
ATP + Glycine + Indoleacetate => PPi + AMP + H+ + IAA-Gly (rxn20903; gapfilling)
ATP + L-Isoleucine + Indoleacetate => PPi + AMP + H+ + IAA-Ile (rxn20904; gapfilling)
ATP + L-Methionine + Indoleacetate => PPi + AMP + H+ + IAA-Met (rxn20905; gapfilling)
ATP + L-Tyrosine + Indoleacetate => PPi + AMP + H+ + IAA-Tyr (rxn20906; gapfilling)
ATP + L-Tryptophan + Indoleacetate => PPi + AMP + H+ + IAA-Trp (rxn20907; gapfilling)
ATP + L-Proline + Indoleacetate => PPi + AMP + H+ + IAA-Pro (rxn20908; gapfilling)
O2 + 2 H+ + SALC => H2O + Gentisate (rxn20919; gapfilling)
H2O + Maleylpyruvate => Pyruvate + H+ + Maleate (rxn20920; gapfilling)
H2O + 3-chlorobenzoate <=> H+ + Cl- + 3-Hydroxybenzoate (rxn20921; gapfilling)
H2O + O2 + N1,N12-Diacetylspermine => H2O2 + N1-Acetylspermidine + 3-Acetamidopropanal (rxn20933; gapfilling)
Glycerol-3-phosphate + Acyl-[acyl-carrier protein] <=> ACP + ACYL-SN-GLYCEROL-3P (rxn20934; gapfilling)
H2O + O2 + N1-Acetylspermine => H2O2 + 1,3-Propanediamine + 10-oxo-5,9-diazaundecanal (rxn20938; gapfilling)
H2O2 + H+ + I- + Thyroglobulin-L-tyrosines <=> 2 H2O + Thyroglobulin-3-iodotyrosines (rxn20940; gapfilling)
H2O2 + H+ + I- + Thyroglobulin-3-iodotyrosines <=> 2 H2O + Thyroglobulin-3-5-diiodotyrosines (rxn20942; gapfilling)
H2O2 + 2 Thyroglobulin-3-5-diiodotyrosines <=> 2 H2O + H+ + Thyroglobulin-L-thyroxines + Thyroglobulin-aminoacrylates (rxn20946; gapfilling)
Farnesyldiphosphate => PPi + 2 H+ + CPD-11391 (rxn20953; gapfilling)
Farnesyldiphosphate => PPi + beta-patchoulene (rxn20956; gapfilling)
Farnesyldiphosphate <=> PPi + gamma-patchoulene (rxn20957; gapfilling)
Farnesyldiphosphate <=> PPi + alpha-patchoulene (rxn20958; gapfilling)
T3 + Donor-H2 <=> H+ + I- + Acceptor + 2-amino-3-[4-(4-hydroxy-3-iodophenoxy)-3-iodophenyl]propanoic acid (rxn20962; gapfilling)
T3 <=> 3,3',5-triiodothyroacetate (rxn20970; gapfilling)
3-phosphoadenylylsulfate + T3 => Adenosine 3-5-bisphosphate + H+ + (2S)-2-amino-3-{3,5-diiodo-4-[3-iodo-4-(sulfooxy)phenoxy]phenyl}propanoic acid (rxn20974; gapfilling)
UDPglucuronate + TA4 <=> UDP + H+ + tetraiodothyroacetate ether glucuronide (rxn20975; gapfilling)
UDPglucuronate + TA4 => UDP + tetraiodothyroacetate ester glucuronide (rxn20977; gapfilling)
UDPglucuronate + 3,3',5-triiodothyroacetate => UDP + triiodothyroacetate ester glucuronide (rxn20979; gapfilling)
UDPglucuronate + 3,3',5-triiodothyroacetate <=> UDP + H+ + triiodothyroacetate ether glucuronide (rxn20981; gapfilling)
H+ + Farnesylfarnesylgeraniol + 1,4-Dihydroxy-6-naphthoate => CO2 + PPi + 2-Demethylmenaquinol 8 (rxn20985; gapfilling)
2 NADPH + O2 + Oleate => H2O + 2 NADP + 18-Hydroxyoleate (rxn20987; gapfilling)
L-Serine + Lecithin <=> Choline + L-1-PHOSPHATIDYL-SERINE (rxn20991; gapfilling)
Glucose-1-phosphate <=> beta-D-Glucose 1-phosphate (rxn20993; gapfilling)
18-Hydroxyoleate + A-LIPID-HYDROPEROXIDE <=> 9,10-Epoxy-18-hydroxystearate + Alcohols (rxn20994; gapfilling)
Rhodopin + Acceptor <=> 1'-Hydroxy-gamma-carotene + Donor-H2 (rxn20997; gapfilling)
H2O + 1'-Hydroxy-gamma-carotene <=> 4 H+ + plectaniaxanthin (rxn20998; gapfilling)
H2O + plectaniaxanthin <=> 2 H+ + Myxol (rxn20999; gapfilling)
H2O + myxol-2' fucoside => L-Fucose + Myxol (rxn21000; gapfilling)
beta-Carotene => 4 H+ + beta,chi-carotene (rxn21001; gapfilling)
beta,chi-carotene => 4 H+ + chi,chi-carotene (rxn21002; gapfilling)
H2O + chi,chi-carotene <=> 2 H+ + 18-hydroxy-chi,chi-carotene (rxn21004; gapfilling)
H2O + 18-hydroxy-chi,chi-carotene => 5 H+ + chi,chi-caroten-18-oate (rxn21005; gapfilling)
H2O + chi,chi-caroten-18-oate <=> 2 H+ + 18'-hydroxy-chi,chi-caroten-18-oate (rxn21006; gapfilling)
H2O + 18'-hydroxy-chi,chi-caroten-18-oate => 5 H+ + chi,chi-caroten-18,18'-dioate (rxn21007; gapfilling)
2 H+ + Malonyl-acyl-carrierprotein- + Cis-Delta5-dodecenoyl-ACPs <=> CO2 + ACP + 3-oxo-cis-D7-tetradecenoyl-ACPs (rxn21008; gapfilling)
NADPH + 3-oxo-cis-D7-tetradecenoyl-ACPs <=> NADP + H+ + 3-hydroxy-cis-D7-tetraecenoyl-ACPs (rxn21009; gapfilling)
3-hydroxy-cis-D7-tetraecenoyl-ACPs <=> H2O + Trans-D3-cis-D7-tetradecenoyl-ACPs (rxn21010; gapfilling)
NADPH + H+ + Trans-D3-cis-D7-tetradecenoyl-ACPs <=> NADP + Cis-Delta7-tetradecenoyl-ACPs (rxn21011; gapfilling)
2 H+ + Malonyl-acyl-carrierprotein- + Cis-Delta7-tetradecenoyl-ACPs <=> CO2 + ACP + 3-oxo-cis-D9-hexadecenoyl-ACPs (rxn21012; gapfilling)
NADPH + 3-oxo-cis-D9-hexadecenoyl-ACPs <=> NADP + 3-hydroxy-cis-D9-hexaecenoyl-ACPs (rxn21013; gapfilling)
3-hydroxy-cis-D9-hexaecenoyl-ACPs <=> H2O + Trans-D3-cis-D9-hexadecenoyl-ACPs (rxn21014; gapfilling)
NADPH + 3 H+ + Trans-D3-cis-D9-hexadecenoyl-ACPs <=> NADP + Palmitoleoyl-ACPs (rxn21015; gapfilling)
H2O + 16:1-delta9-CoA => CoA + H+ + Palmitoleic acid (rxn21016; gapfilling)
Palmitoyl-ACP + Donor-H2 <=> Acceptor + Palmitoleoyl-ACPs (rxn21017; gapfilling)
O2 + 2 H+ + Palmitoyl-CoA + 2 FERROCYTOCHROME-B5 <=> 2 H2O + 16:1-delta9-CoA + 2 FERRICYTOCHROME-B5 (rxn21018; gapfilling)
O2 + Chloroxanthin + Donor-H2 <=> 2 H2O + Demethylspheroidene + Acceptor (rxn21020; gapfilling)
O2 + Demethylspheroidene + Reduced-ferredoxins => H2O + demethylspheroidenone + Oxidized-ferredoxins (rxn21023; gapfilling)
3,4-dihydroxybenzoate-adenylate + Holo-AsbD-Proteins <=> AMP + H+ + 34-DHB-AsbD-Proteins (rxn21034; gapfilling)
34-DHB-AsbD-Proteins + N-citryl-spermidine <=> H+ + 3,4-dihydroxybenzoate-spermidine-citrate + Holo-AsbD-Proteins (rxn21035; gapfilling)
ATP + Spermidine + 3,4-dihydroxybenzoate-spermidine-citrate => PPi + AMP + H+ + N1-(3,4-dihydroxybenzoyl)-N8,N'8-citryl-bis(spermidine) (rxn21036; gapfilling)
34-DHB-AsbD-Proteins + N1-(3,4-dihydroxybenzoyl)-N8,N'8-citryl-bis(spermidine) <=> H2O + petrobactin (rxn21037; gapfilling)
ATP + Citrate + Spermidine => PPi + AMP + H+ + N-citryl-spermidine (rxn21038; gapfilling)
ATP + Spermidine + N-citryl-spermidine => PPi + AMP + H+ + N8,N'8-citryl-bis(spermidine) (rxn21039; gapfilling)
34-DHB-AsbD-Proteins + N8,N'8-citryl-bis(spermidine) <=> H+ + N1-(3,4-dihydroxybenzoyl)-N8,N'8-citryl-bis(spermidine) + Holo-AsbD-Proteins (rxn21040; gapfilling)
H2O + Vitamin K1 oxide + CPD-11500 <=> O2 + CO2 + CPD-11501 + Protein-Glutamates (rxn21041; gapfilling)
2 H+ + 2 Malonyl-CoA + Hexanoyl-CoA => 3 CoA + 2 CO2 + triketide pyrone (rxn21043; gapfilling)
3 H+ + 3 Malonyl-CoA + Hexanoyl-CoA => 4 CoA + 3 CO2 + tetraketide pyrone (rxn21044; gapfilling)
CPD-10359 + CPD-10414 <=> 2 H+ + PA-N (rxn21046; gapfilling)
3 H+ + Anthocyanidins <=> CPD-10414 (rxn21053; gapfilling)
5 H+ + Ephdine <=> (-)-Epigallocatechin (rxn21054; gapfilling)
O2 + OPC8-CoA => H2O2 + OPC8-trans-2-enoyl-CoA (rxn21058; gapfilling)
CoA + OPC8-3-ketoacyl-CoA <=> Acetyl-CoA + OPC6-CoA (rxn21062; gapfilling)
CoA + OPC6-3-ketoacyl-CoA <=> Acetyl-CoA + OPC4-CoA (rxn21063; gapfilling)
O2 + OPC6-CoA => H2O2 + OPC6-trans-2-enoyl-CoA (rxn21069; gapfilling)
O2 + OPC4-CoA => H2O2 + OPC4-trans-2-enoyl-CoA (rxn21071; conditional)
H2O + IAA methyl ester <=> H+ + Methanol + Indoleacetate (rxn21076; gapfilling)
ATP + phosphoserine + CYS-tRNAs <=> PPi + AMP + H+ + L-SEP-tRNACys (rxn21077; gapfilling)
H+ + H2S + L-SEP-tRNACys <=> Phosphate + Charged-CYS-tRNAs (rxn21078; gapfilling)
2-Oxoglutarate + 3-Hydroxykynurenine <=> L-Glutamate + 4-(2-Amino-3-hydroxyphenyl)-2,4-dioxobutanoate (rxn21079; gapfilling)
H2O + Myristoyl-ACPs <=> H+ + Myristic acid + ACP (rxn21082; gapfilling)
H2O + Lecithin <=> 2-Acylglycero-Phosphocholines + Fatty-Acid-Anions (rxn21083; gapfilling)
heptaketide pyrone => H+ + heptaketide pyrone intermediate (rxn21085; gapfilling)
H+ + heptaketide pyrone intermediate => CO2 + 2-acetonyl-7-hydroxy-5-methylchromone (rxn21086; gapfilling)
H2O + Aloesin => 2-acetonyl-7-hydroxy-5-methylchromone + D-Glucose (rxn21087; gapfilling)
Arsenate + Red-Thioredoxin <=> Arsenite + Ox-Thioredoxin (rxn21091; gapfilling)
O2 + beta-Carotene => beta-Ionone + beta-apo-10'-carotenal (rxn21095; gapfilling)
UDP-galactose + N-Glycans <=> UDP + Galactose-beta-13-N-glycans (rxn21106; gapfilling)
H2O + 4-methylumbelliferyl glucoside => beta-D-Glucose + Hymecromone (rxn21109; gapfilling)
3-phosphoadenylylsulfate + Serotonin => Adenosine 3-5-bisphosphate + H+ + 1H-indol-5-ol, 3-(2-aminoethyl)-, hydrogen sulfate (ester) (rxn21113; gapfilling)
L-Cysteine + 5-Hydroxyindoleacetaldehyde <=> H2O + 5-hydroxyindole thiazolidine carboxylate (rxn21115; gapfilling)
3-phosphoadenylylsulfate + 1H-indole-3-ethanol, 5-hydroxy- => Adenosine 3-5-bisphosphate + H+ + 5-hydroxytryptophol sulfate (rxn21118; gapfilling)
UDPglucuronate + 1H-indole-3-ethanol, 5-hydroxy- <=> UDP + H+ + 5-hydroxytryptophol glucuronide (rxn21120; gapfilling)
2 Fe-protoporphyrin IX <=> beta-hematin (rxn21121; gapfilling)
Phosphate + GDP-glucose => GDP + H+ + Glucose-1-P (rxn21122; gapfilling)
Acetyl-CoA + 4 H+ + 5 Malonyl-CoA => H2O + 6 CoA + 5 CO2 + hexaketide pyrone (rxn21128; gapfilling)
Acetyl-CoA + 3 H+ + 5 Malonyl-CoA => O2 + 6 CoA + 6 CO2 + 1,8-Dihydroxy-3-methylnaphthalene (rxn21129; gapfilling)
1,8-Dihydroxy-3-methylnaphthalene => Plumbagin (rxn21130; gapfilling)
H2O + L-1-PHOSPHATIDYL-GLYCEROL <=> H+ + Glycerol-3-phosphate + 1,2-Diacyl-sn-glycerol (rxn21131; gapfilling)
L-Malate + NAD-P-OR-NOP <=> Oxaloacetate + H+ + NADH-P-OR-NOP (rxn21133; gapfilling)
Phenylpyruvate + Donor-H2 <=> PLCT + Acceptor (rxn21135; gapfilling)
2-Oxoglutarate + 3-Aminopropanesulfonate <=> L-Glutamate + 3-sulfopropaldehyde (rxn21136; gapfilling)
H2O + 3-sulfopropaldehyde + NAD-P-OR-NOP <=> 2 H+ + 3-sulfopropanoate + NADH-P-OR-NOP (rxn21137; gapfilling)
2-phosphono-formylglycerate <=> H2O + Carboxyphosphonoenolpyruvate (rxn21142; gapfilling)
phosphinomethylisomalate => CO2 + H+ + 4-(Hydroxyphosphinyl)-2-oxobutyric acid (rxn21144; gapfilling)
H+ + 4-(Hydroxyphosphinyl)-2-oxobutyric acid + Aminated-Amine-Donors <=> Demethylphosphinothricin + Deaminated-Amine-Donors (rxn21145; gapfilling)
H2O + 3-Phosphoglycerate + Phosphonoformyl-CMP <=> Phosphate + CMP + H+ + 2-phosphono-formylglycerate (rxn21146; gapfilling)
H2O + H+ + Formylphosphonate + Acceptor <=> Foscarnet + Donor-H2 (rxn21147; gapfilling)
2 L-Alanine + N-Adpt <=> 2 H2O + N-acetyl-demethyl-PTT (rxn21149; gapfilling)
Methylcobalamin + N-acetyl-demethyl-PTT <=> H+ + Vitamin B12r + N-acetyl-PTT (rxn21150; gapfilling)
H2O + N-acetyl-PTT <=> Acetate + Bialaphos (rxn21151; gapfilling)
NH3 + 3 H+ + 3,4-Bis(7-chloroindol-3-yl)pyrrole-2,5-dicarboxylate => 2 2-Imino-3-(7-chloroindol-3-yl)propanoate (rxn21154; gapfilling)
2 H+ + 2 S-Sulfanylglutathione <=> H2S + GS3G (rxn21156; gapfilling)
H2O + Tetrathionate <=> Sulfate + H+ + S + H2S2O3 (rxn21157; gapfilling)
Cadaverine + Deaminated-Amine-Donors <=> H2O + H+ + Piperideine + Aminated-Amine-Donors (rxn21158; gapfilling)
2 H2O + delta1-Piperideine-6-L-carboxylate + NAD-P-OR-NOP <=> H+ + L-2-Aminoadipate + NADH-P-OR-NOP (rxn21159; gapfilling)
2 H2O + NAD + delta1-Piperideine-6-L-carboxylate <=> NADH + H+ + L-2-Aminoadipate (rxn21161; gapfilling)
Dihydroneopterin <=> 7,8-dihydromonapterin (rxn21162; gapfilling)
Glycolaldehyde + 6-hydroxymethyl dihydropterin => 7,8-dihydromonapterin (rxn21163; gapfilling)
H+ + beta-D-Glucose + BE 13793C => H2O + ED 110 (rxn21165; gapfilling)
3-phosphoadenylylsulfate + 24-epicathasterone <=> Adenosine 3-5-bisphosphate + 24-Epicathasterone-Sulfates (rxn21177; gapfilling)
3-phosphoadenylylsulfate + 24-epicathasterone => Adenosine 3-5-bisphosphate + H+ + 24-epicathasterone-22-O-sulfate (rxn21178; gapfilling)
S-Adenosyl-L-methionine + DMK-7 => S-Adenosyl-homocysteine + H+ + Menaquinone 7 (rxn21180; gapfilling)
H+ + 2-hydroxy-5-carboxymuconate-6-semialdehyde => CO2 + 2-Hydroxymuconic semialdehyde (rxn21190; gapfilling)
ATP + L-Glutamate + ABEE => PPi + AMP + H+ + 4-aminobenzoyl-glutamate (rxn21191; gapfilling)
ATP + L-Glutamate + Benzoate => PPi + AMP + H+ + BA-Glu (rxn21193; gapfilling)
ATP + L-Glutamate + 4-Hydroxybenzoate => PPi + AMP + H+ + 4HBA-Glu (rxn21194; gapfilling)
GSH + (+)-(betaS)-MPHPV <=> Guaiacol + GS-HPV I (rxn21206; gapfilling)
GSH + (-)-(betaR)-MPHPV <=> Guaiacol + GS-HPV I (rxn21207; gapfilling)
GSH + GS-HPV I <=> Oxidized glutathione + HPV (rxn21209; gapfilling)
O2 + L-Tryptophan => H2O2 + 2-imino-3-(indol-3-yl)propanoate (rxn21218; gapfilling)
NH3 + 3 H+ + chromopyrrolate => 2 2-imino-3-(indol-3-yl)propanoate (rxn21219; gapfilling)
3 NADH + 2 O2 + 3 H+ + chromopyrrolate => 3 H2O + 3 NAD + 2 CO2 + K-252c (rxn21220; gapfilling)
dTDP-rhamnose + K-252c => H+ + dTDP + K-252d (rxn21221; gapfilling)
K-252c + TDP-2-deoxy-5-keto-dihydrostreptose <=> H+ + dTDP + 2-deoxy-5-keto-dihydrostreptosyl-K252c (rxn21222; gapfilling)
2-deoxy-5-keto-dihydrostreptosyl-K252c <=> 2 H+ + K-252b (rxn21223; gapfilling)
K-252b + Methylated-methyl-acceptors <=> K-252a + Demethylated-methyl-acceptors (rxn21224; gapfilling)
S-Adenosyl-L-methionine + 3'-O-demethyl-4'-N-demethyl-staurosporine <=> S-Adenosyl-homocysteine + H+ + 3'-Demethylstaurosporine (rxn21226; gapfilling)
holyrine B <=> H2O + 3'-O-demethyl-4'-N-demethyl-staurosporine (rxn21227; gapfilling)
dTDP-L-ristosamine + K-252c => H+ + dTDP + holyrine A (rxn21228; gapfilling)
O2 + 2 H+ + holyrine A => H2O + holyrine B (rxn21229; gapfilling)
Inositol 3-phosphate + CDP-2,3-bis-O-(geranylgeranyl)-sn-glycerol => CMP + H+ + AIP (rxn21230; gapfilling)
H2O + AIP <=> Phosphate + AI (rxn21232; gapfilling)
H2O + DMSP => H+ + Methyl sulfide + Hydracrylic acid (rxn21235; gapfilling)
H2O + 1-PHOSPHATIDYL-1D-MYO-INOSITOL-35-BISPH <=> Phosphate + CPD-177 (rxn21236; gapfilling)
H2O + Inositol 1,3,4,5,6-pentakisphosphate <=> Phosphate + Inositol 1,4,5,6-tetrakisphosphate (rxn21246; gapfilling)
H2O + Inositol 1,4,5,6-tetrakisphosphate <=> Phosphate + Ins(1,4,5)P3 (rxn21248; gapfilling)
H2O + 1-PHOSPHATIDYL-1D-MYO-INOSITOL-34-BISPH <=> Phosphate + CPD-1108 (rxn21250; gapfilling)
H2O + 1D-myo-inositol (2) monophosphate <=> Phosphate + L-Inositol (rxn21255; gapfilling)
H2O + Inositol 1,3,4,5,6-pentakisphosphate <=> Phosphate + Inositol 3,4,5,6-tetrakisphosphate (rxn21256; gapfilling)
Inositol 1,3,4,6-tetrakisphosphate <=> Inositol 1,3,4,5-tetrakisphosphate (rxn21257; gapfilling)
ATP + CPD-177 <=> ADP + H+ + 1-PHOSPHATIDYL-1D-MYO-INOSITOL-34-BISPH (rxn21258; gapfilling)
H2O + 1-PHOSPHATIDYL-1D-MYO-INOSITOL-35-BISPH <=> Phosphate + 1-PHOSPHATIDYL-1D-MYO-INOSITOL-5-PHOSPHA (rxn21260; gapfilling)
H2O + CPD-1108 <=> Phosphate + L-1-phosphatidyl-inositols (rxn21262; gapfilling)
H2O + 1-PHOSPHATIDYL-1D-MYO-INOSITOL-5-PHOSPHA <=> Phosphate + L-1-phosphatidyl-inositols (rxn21265; gapfilling)
H2O + DIPHOSPHO-1D-MYO-INOSITOL-TETRAKISPHOSPH => Phosphate + 2 H+ + Inositol 1,3,4,5,6-pentakisphosphate (rxn21266; gapfilling)
H2O + 1,5-bisdiphosphoinositol-1D-myo-inositol (2,3,4,6)tetrakisphosphate => Phosphate + 2 H+ + 5-PP-InsP5 (rxn21268; gapfilling)
H2O + Adenosine 5'-pentaphosphate <=> Phosphate + H+ + Adenosine tetraphosphate (rxn21269; gapfilling)
ATP + H+ + 3-PP-InsP5 <=> ADP + 3,5-bisdiphosphoinositol-1D-myo-inositol (2,3,4,6)tetrakisphosphate (rxn21271; gapfilling)
ATP + H+ + 1-Diphosinositol pentakisphosphate <=> ADP + 1,5-bisdiphosphoinositol-1D-myo-inositol (2,3,4,6)tetrakisphosphate (rxn21273; gapfilling)
H2O + 1,5-bisdiphosphoinositol-1D-myo-inositol (2,3,4,6)tetrakisphosphate => Phosphate + 2 H+ + 1-Diphosinositol pentakisphosphate (rxn21275; gapfilling)
H2O + 3,5-bisdiphosphoinositol-1D-myo-inositol (2,3,4,6)tetrakisphosphate => Phosphate + 2 H+ + 3-PP-InsP5 (rxn21276; gapfilling)
ATP + H+ + 5-PP-InsP5 <=> ADP + 3,5-bisdiphosphoinositol-1D-myo-inositol (2,3,4,6)tetrakisphosphate (rxn21279; gapfilling)
NADPH + Dehydroascorbate <=> NADP + L-Ascorbate (rxn21280; gapfilling)
L-Ascorbate + H+ + Acceptor <=> Ascorbate radical + Donor-H2 (rxn21281; gapfilling)
ATP + Inositol 3-phosphate => ADP + H+ + 1D-myo-inositol (3,6)-bisphosphate (rxn21282; gapfilling)
ATP + 1D-myo-inositol (3,6)-bisphosphate => ADP + H+ + 1D-myo-inositol (3,4,6)-trisphosphate (rxn21283; gapfilling)
ATP + 1D-myo-inositol (3,4,6)-trisphosphate => ADP + H+ + Inositol 1,3,4,6-tetrakisphosphate (rxn21284; gapfilling)
H2O + Acrylyl-CoA => CoA + H+ + Acrylate (rxn21285; gapfilling)
2 H2O + Acrylyl-CoA => CoA + H+ + Hydracrylic acid (rxn21286; gapfilling)
H+ + 2 L-Threonine + 3 2,3-Dihydroxybenzoate + Bis(3-aminopropyl)amine <=> 7 H2O + Vibriobactin (rxn21287; gapfilling)
L-Threonine + 2,3-dihydroxybenzoate-VibB + VibF <=> 2 H2O + dihydroxyphenyl-5-methyloxazoline-VibF + VibB (rxn21288; gapfilling)
Bis(3-aminopropyl)amine + 2,3-dihydroxybenzoate-VibB <=> H2O + DHB-NSPD + VibB (rxn21289; gapfilling)
(2,3-Dihydroxybenzoyl)adenylate + VibB <=> AMP + 2,3-dihydroxybenzoate-VibB (rxn21290; gapfilling)
dihydroxyphenyl-5-methyloxazoline-VibF + DHB-NSPD <=> H+ + DHP-mOx-NS-DHB + VibF (rxn21291; gapfilling)
dihydroxyphenyl-5-methyloxazoline-VibF + DHP-mOx-NS-DHB <=> H+ + Vibriobactin + VibF (rxn21292; gapfilling)
Succinyl-CoA + 1-amino-5-hydroxyaminopentane <=> CoA + 3-[(5-aminopentyl)hydroxycarbamoyl] propanoate (rxn21295; gapfilling)
ATP + 3 3-[(5-aminopentyl)hydroxycarbamoyl] propanoate => H2O + PPi + AMP + H+ + deferrioxamine G (rxn21296; gapfilling)
ATP + deferrioxamine G => PPi + AMP + H+ + deferrioxamine E (rxn21297; gapfilling)
Acetyl-CoA + 1-amino-5-hydroxyaminopentane <=> CoA + N-(5-aminopentyl)-N-hydroxyacetamide (rxn21298; gapfilling)
ATP + 3 3-[(5-aminopentyl)hydroxycarbamoyl] propanoate <=> H2O + ADP + Phosphate + H+ + deferrioxamine G (rxn21300; gapfilling)
ATP + 2 3-[(5-aminopentyl)hydroxycarbamoyl] propanoate + N-(5-aminopentyl)-N-hydroxyacetamide => H2O + PPi + AMP + H+ + Deferoxamine (rxn21301; gapfilling)
NADPH + O2 + H+ + Vitamin E => H2O + NADP + 13'-OH-alpha-tocopherol (rxn21302; gapfilling)
13'-OH-alpha-tocopherol => 5'-alpha-CMBHC (rxn21304; gapfilling)
5'-alpha-CMBHC <=> alpha-CEHC (rxn21305; gapfilling)
O2 + H+ + Putrescine => H2O + N-hydroxyputrescine (rxn21306; gapfilling)
Succinyl-CoA + N-hydroxyputrescine <=> CoA + N-hydroxy-N-succinyl-putrescine (rxn21307; gapfilling)
ATP + 2 N-hydroxy-N-succinyl-putrescine => PPi + AMP + H+ + pre-putrebactin (rxn21308; gapfilling)
ATP + pre-putrebactin => PPi + AMP + H+ + putrebactin (rxn21309; gapfilling)
NADPH + O2 + H+ + N-hydroxy-N-succinyl-putrescine => H2O + NADP + 3-[4-amino-3-hydroxybutyl]-hydroxy-carbamoyl-propanoate (rxn21310; gapfilling)
ATP + 2 3-[4-amino-3-hydroxybutyl]-hydroxy-carbamoyl-propanoate => PPi + AMP + H+ + pre-alcaligin (rxn21311; gapfilling)
ATP + pre-alcaligin => PPi + AMP + H+ + alcaligin (rxn21312; gapfilling)
ATP + pre-bisucaberin => PPi + AMP + H+ + bisucaberin (rxn21313; gapfilling)
ATP + 2 3-[(5-aminopentyl)hydroxycarbamoyl] propanoate => PPi + AMP + H+ + pre-bisucaberin (rxn21314; gapfilling)
Isopentenyldiphosphate + (2Z,6Z,10E)-tetraprenyl diphosphate => PPi + (2Z,6Z,10Z,14E)-pentaprenyl diphosphate (rxn21316; gapfilling)
Isopentenyldiphosphate + (2Z,6Z,10Z,14E)-pentaprenyl diphosphate => PPi + (2Z,6Z,10Z,14Z,18E)-hexaprenyl diphosphate (rxn21317; gapfilling)
Isopentenyldiphosphate + (2Z,6Z,10Z,14Z,18E)-hexaprenyl diphosphate => PPi + (2Z,6Z,10Z,14Z,18Z,22E)-heptaprenyl diphosphate (rxn21318; gapfilling)
Isopentenyldiphosphate + (2Z,6Z,10Z,14Z,18Z,22E)-heptaprenyl diphosphate => PPi + (2Z,6Z,10Z,14Z,18Z,22Z,26E)-octaprenyl diphosphate (rxn21319; gapfilling)
O2 + Saturated-Fatty-Acyl-CoA <=> H2O2 + TRANS-D2-ENOYL-COA (rxn21320; gapfilling)
H2O + (2Z,6Z,10Z,14Z,18Z,22Z,26Z,30Z,34E)-Decaprenyl diphosphate => Phosphate + H+ + Decaprenol phosphate (rxn21321; gapfilling)
Decaprenol phosphate + UDP-N-acetylmuramoyl-L-Ala-D-gamma-Glu-6-carboxy-L-Lys-(D-Ala)2 <=> UMP + N-acetylmuramoyl-pentapeptide-diphospho-decaprenol (rxn21322; gapfilling)
UDP-N-acetylglucosamine + N-acetylmuramoyl-pentapeptide-diphospho-decaprenol <=> UDP + H+ + GlcNAc-(1->4)-MurNAc-pentapeptide-diphospho-decaprenol (rxn21323; gapfilling)
Ethanol + Ubiquinones <=> Acetaldehyde + Ubiquinols (rxn21330; gapfilling)
Dimethyl selenide => Selenomethionine (rxn21339; gapfilling)
Selenocysteine <=> Selenomethionine (rxn21340; gapfilling)
H+ + 1-4-Dihydroxy-2-naphthoate + all-trans-Heptaprenyl diphosphate => CO2 + PPi + DMKH2-7 (rxn21343; gapfilling)
H+ + Solanesyl diphosphate + 1-4-Dihydroxy-2-naphthoate => CO2 + PPi + DMKH2-9 (rxn21345; gapfilling)
H+ + 1-4-Dihydroxy-2-naphthoate + all-trans-Decaprenyl diphosphate => CO2 + PPi + DMKH2-10 (rxn21346; gapfilling)
H+ + 1-4-Dihydroxy-2-naphthoate + all-trans-undecaprenyl diphosphate => CO2 + PPi + DMKH2-11 (rxn21347; gapfilling)
H+ + 1-4-Dihydroxy-2-naphthoate + all-trans-dodecaprenyl diphosphate => CO2 + PPi + demethylmenaquinol-12 (rxn21348; gapfilling)
H+ + 1-4-Dihydroxy-2-naphthoate + all-trans-tridecaprenyl diphosphate => CO2 + PPi + DMKH2-13 (rxn21349; gapfilling)
2-Aceto-2-hydroxybutanoate <=> 3-Hydroxy-3-methyl-2-oxopentanoate (rxn21356; gapfilling)
3-phosphoadenylylsulfate + 6-Hydroxymelatonin => Adenosine 3-5-bisphosphate + H+ + 6-hydroxymelatonin sulfate ester (rxn21359; gapfilling)
3-phosphoadenylylsulfate + N-Acetylserotonin => Adenosine 3-5-bisphosphate + H+ + N-acetyl-5-hydroxytryptamine sulfate (rxn21360; gapfilling)
UDPglucuronate + N-Acetylserotonin <=> UDP + H+ + N-acetyl-5-hydroxytryptamine glucuronide (rxn21361; gapfilling)
S-Adenosyl-L-methionine + Selenocysteine <=> S-Adenosyl-homocysteine + H+ + Se-Methylselenocysteine (rxn21362; gapfilling)
Dimethyl selenide => Se-Methylselenomethionine (rxn21364; gapfilling)
H2O + O2 + 5-MeOT => NH3 + H2O2 + 5-methoxyindoleacetaldehyde (rxn21368; gapfilling)
H2O + Acceptor + 5-methoxyindoleacetaldehyde <=> 5-Methoxyindoleacetate + Donor-H2 (rxn21369; gapfilling)
5-methoxyindoleacetaldehyde + Donor-H2 <=> Acceptor + 1H-indole-3-ethanol, 5-methoxy- (rxn21370; gapfilling)
dTDP-rhamnose + GlcNAc-PP-C50 <=> H+ + dTDP + Rha-GlcNAc-P-P-C50 (rxn21371; gapfilling)
UDP-D-galacto-1,4-furanose + Rha-GlcNAc-P-P-C50 <=> UDP + H+ + beta-D-Galf-Rha-GlcNAc-P-P-C50 (rxn21373; gapfilling)
UDP-D-galacto-1,4-furanose + beta-D-Galf-Rha-GlcNAc-P-P-C50 <=> UDP + H+ + beta-D-Galf-(1->5)-beta-D-Galf-Rha-GlcNAc-P-P-C50 (rxn21375; gapfilling)
H+ + PRPP + Decaprenol phosphate <=> PPi + decaprenylphosphoryl-beta-D-5-phosphoribose (rxn21378; gapfilling)
H2O + decaprenylphosphoryl-beta-D-5-phosphoribose <=> Phosphate + DPR (rxn21380; gapfilling)
DPR + NAD-P-OR-NOP <=> H+ + DPX + NADH-P-OR-NOP (rxn21381; gapfilling)
H+ + DPX + NADH-P-OR-NOP <=> decaprenylphosphoryl-beta-D-arabinofuranose + NAD-P-OR-NOP (rxn21384; gapfilling)
H2O2 + 2 H+ + phenoxy radical VII => H2O + phenoxy radical VI (rxn21389; gapfilling)
UDP-D-galacto-1,4-furanose + 1-6-Galactofuran <=> UDP + H+ + 1-5-Galactofuran (rxn21392; gapfilling)
3 decaprenylphosphoryl-beta-D-arabinofuranose + (Galf)30-Rha-GlcNAc-P-P-C50 => 6 H+ + 3 Decaprenol phosphate + (Araf)3(Galf)30-Rha-GlcNAc-P-P-C50 (rxn21393; gapfilling)
FAD + L-Tryptophan + H+ + Cl- <=> FADH2 + 5-chloro-L-tryptophan (rxn21402; gapfilling)
NADPH + 3 S-Adenosyl-L-methionine + 8 H+ + Malonyl-CoA + 3 L-Cysteine + salicylate-adenylate => 8 H2O + NADP + CoA + AMP + 3 S-Adenosyl-homocysteine + Yersiniabactin (rxn21403; gapfilling)
ATP + H+ + SALC => PPi + salicylate-adenylate (rxn21406; gapfilling)
NADPH + S-Adenosyl-L-methionine + 2 L-Cysteine + SALC <=> 4 H2O + NADP + S-Adenosyl-homocysteine + Pyochelin (rxn21407; gapfilling)
ATP + H+ + L-Cysteine => PPi + cysteine-AMP (rxn21408; gapfilling)
salicylate-adenylate + CPD-12092 <=> AMP + H+ + CPD-12086 (rxn21409; gapfilling)
cysteine-AMP + PchF <=> AMP + H+ + CPD-12087 (rxn21410; gapfilling)
CPD-12086 <=> H2O + H+ + CPD-12088 (rxn21411; gapfilling)
CPD-12087 + CPD-12088 <=> H2O + H+ + CPD-12089 + PchE (rxn21412; gapfilling)
NADPH + H+ + CPD-12089 <=> NADP + CPD-12090 (rxn21413; gapfilling)
S-Adenosyl-L-methionine + CPD-12090 <=> S-Adenosyl-homocysteine + H+ + CPD-12091 (rxn21414; gapfilling)
H2O + CPD-12091 <=> H+ + Pyochelin + PchF (rxn21415; gapfilling)
cysteine-AMP + PchE <=> AMP + H+ + CPD-12092 (rxn21416; gapfilling)
L-Glutamate + L-Lysine + L-Arginine + 2 L-Serine + L-Tyrosine + 2 L-Threonine + L-2,4-Diaminobutyrate + 2 N5-formyl-N5-hydroxy-L-ornithine <=> 12 H2O + ferribactin (rxn21417; gapfilling)
10-Formyltetrahydrofolate + N5-hydroxy-L-ornithine => Tetrahydrofolate + N5-formyl-N5-hydroxy-L-ornithine (rxn21418; gapfilling)
O2 + Ornithine + H+ => H2O + N5-hydroxy-L-ornithine (rxn21419; gapfilling)
O2 + ferribactin => H2O + H+ + Pyoverdine I (rxn21420; gapfilling)
Acetyl-CoA + N5-hydroxy-L-ornithine <=> CoA + N5-acetyl-N5-hydroxy-L-ornithine (rxn21421; gapfilling)
H2O + ATP + General-Protein-Substrates <=> ADP + Phosphate + 2 Peptides (rxn21426; gapfilling)
Glyoxalate + Ureidoglycine <=> Glycine + Oxalurate (rxn21430; gapfilling)
L-Galactono-1,4-lactone + Acceptor <=> L-Ascorbate + H+ + Donor-H2 (rxn21440; gapfilling)
Menaquinol6 + Acceptor <=> Menaquinone6 + Donor-H2 (rxn21441; gapfilling)
Acceptor + MKH2-7 <=> Menaquinone 7 + Donor-H2 (rxn21442; gapfilling)
Menaquinol 8 + Acceptor <=> Menaquinone 8 + Donor-H2 (rxn21443; gapfilling)
Acceptor + MKH2-9 <=> MK-9 + Donor-H2 (rxn21444; gapfilling)
Acceptor + MKH2-10 <=> MK-10 + Donor-H2 (rxn21445; gapfilling)
Acceptor + MKH2-11 <=> MK-11 + Donor-H2 (rxn21446; gapfilling)
Acceptor + MKH2-12 <=> MK-12 + Donor-H2 (rxn21447; gapfilling)
Acceptor + MKH2-13 <=> MK-13 + Donor-H2 (rxn21448; gapfilling)
Acceptor + DMKH2-6 <=> DMK-6 + Donor-H2 (rxn21449; gapfilling)
Acceptor + DMKH2-7 <=> DMK-7 + Donor-H2 (rxn21450; gapfilling)
2-Demethylmenaquinol 8 + Acceptor <=> 2-Demethylmenaquinone 8 + Donor-H2 (rxn21451; gapfilling)
Acceptor + DMKH2-9 <=> DMK-9 + Donor-H2 (rxn21452; gapfilling)
Acceptor + DMKH2-10 <=> DMK-10 + Donor-H2 (rxn21453; gapfilling)
Acceptor + DMKH2-11 <=> DMK-11 + Donor-H2 (rxn21454; gapfilling)
Acceptor + demethylmenaquinol-12 <=> DMK-12 + Donor-H2 (rxn21455; gapfilling)
Acceptor + DMKH2-13 <=> DMK-13 + Donor-H2 (rxn21456; gapfilling)
H+ + Malonyl-CoA + 2-hydroxybenzoyl-CoA => CoA + CO2 + 3-oxomelilotoyl-CoA (rxn21457; gapfilling)
H+ + cis-enol-3-oxomelilotoyl-CoA => 3-oxomelilotoyl-CoA (rxn21458; gapfilling)
NH3 + NO + Donor-H2 <=> H2O + Hydrazine + Acceptor (rxn21460; gapfilling)
4 H2O + PqqA-Proteins-with-linked-Glu-Tyr <=> 2-amino-4-[5-(2-amino-2-carboxylatoethyl)-2-hydroxyphenyl]pentanedioate + PqqA-Cleaved-C-terminus + PqqA-Cleaved-N-terminus + TRIPEPTIDES (rxn21462; gapfilling)
O2 + 6-(2-amino-2-carboxylatoethyl)-1,2,3,4-tetrahydroquinoline-2,4-dicarboxylate => 3a-(2-amino-2-carboxyethyl)-4,5-dioxo-4,5,6,7,8,9-hexahydroquinoline-7,9-dicarboxylate (rxn21465; gapfilling)
3 O2 + 3a-(2-amino-2-carboxyethyl)-4,5-dioxo-4,5,6,7,8,9-hexahydroquinoline-7,9-dicarboxylate => 2 H2O + 2 H2O2 + 3 H+ + Pyrroloquinoline-quinone (rxn21466; gapfilling)
H+ + alpha-D-Glucose + 3-butenyl-thiohydroximate-O-sulfate => H2O + Gluconapin (rxn21467; gapfilling)
H+ + alpha-D-Glucose + 2-propenyl-thiohydroximate-O-sulfate => H2O + Sinigrin (rxn21468; gapfilling)
H2O + D-Amino-Acids + ETR-Quinones <=> NH3 + 2-Oxo-carboxylates + ETR-Quinols (rxn21474; gapfilling)
NH3 + 2-Oxo-5-guanidinopentanoate + NADH-P-OR-NOP <=> L-Arginine + NAD-P-OR-NOP (rxn21476; gapfilling)
D-Proline + Ubiquinones <=> H+ + 1-Pyrroline-2-carboxylate + Ubiquinols (rxn21478; gapfilling)
Globin-Fragments <=> Large-peptides (rxn21486; gapfilling)
beta-hematin <=> Hemozoin (rxn21487; gapfilling)
Large-peptides <=> Small-peptides (rxn21488; gapfilling)
Small-peptides <=> DIPEPTIDES (rxn21489; gapfilling)
S-Adenosyl-L-methionine + 26,27-dehydrozymosterol => S-Adenosyl-homocysteine + H+ + 24-alkyl sterol 1 (rxn21490; gapfilling)
O2 + H+ + Ferrohemoglobins <=> Oxyhemoglobins (rxn21493; gapfilling)
O2 + 3-Methylcatechol => H+ + 2-hydroxy-6-oxohepta-2,4-dienoate (rxn21499; gapfilling)
O2 + 4-Methylcatechol => H+ + 2-hydroxy-5-methyl-6-oxohexa-2,4-dienoate (rxn21500; gapfilling)
Oleate <=> Icosenoic acid (rxn21502; gapfilling)
H2O + Oleate <=> 2 H+ + Ricinoleic acid (rxn21503; gapfilling)
2 H+ + densipolate => Ricinoleic acid (rxn21504; gapfilling)
auricolate => lesquerolate (rxn21505; gapfilling)
H2O + Icosenoic acid <=> 2 H+ + lesquerolate (rxn21506; gapfilling)
Ethanol + Ricinoleic acid <=> H2O + lesquerolate (rxn21507; gapfilling)
densipolate <=> auricolate (rxn21508; gapfilling)
H+ + Nitrate + ETR-Quinols <=> H2O + Nitrite + ETR-Quinones (rxn21509; gapfilling)
Formate + H+ + ETR-Quinones <=> CO2 + ETR-Quinols (rxn21537; gapfilling)
Cyclic-Alcohols + Quinones <=> Cyclic-Ketones + Reduced-Quinones (rxn21567; gapfilling)
O2 + Progesterone + FERREDOXIN-MONOMER <=> H2O + 15beta-Hydroxyprogesterone + OX-FERREDOXIN (rxn21568; gapfilling)
UDP-xylose + Glc-EGF-like-domain <=> UDP + Xyl-Glc-EGF-like-domain (rxn21569; gapfilling)
CoA + 3-(4-hydroxyphenyl)-3-keto-propanoyl-CoA <=> Acetyl-CoA + 4-Hydroxybenzoyl-CoA (rxn21573; gapfilling)
1-phenyl-7-(3,4-dihydroxyphenyl)-hepta-1,3-dien-5-one <=> 6 H+ + 1H-phenalen-1-one, 2,6-dihydroxy-9-phenyl- (rxn21574; gapfilling)
2-hydroxy-9-phenyl-phenalen-1-one => 1H-phenalen-1-one, 2,6-dihydroxy-9-phenyl- (rxn21575; gapfilling)
1-phenyl-7-(3,4-dihydroxyphenyl)-hepta-1,3-dien-5-one <=> 2 H+ + 4-[(4E,6E)-3-oxo-7-phenylhepta-4,6-dien-1-yl]cyclohexa-3,5-diene-1,2-dione (rxn21576; gapfilling)
4-[(4E,6E)-3-oxo-7-phenylhepta-4,6-dien-1-yl]cyclohexa-3,5-diene-1,2-dione <=> 2-hydroxy-9-phenyl-phenalen-1-one (rxn21577; gapfilling)

These steps belong to the pathway Other reactions. (part 21 of 37)